Organism: Mus musculus

Receptors in cell-cell communication lists:
1. Hrh1 (Histamine H1 receptor): listed by CellChatDB v2; Histamine signalling; non-protein signaling; PMID 35378699, 10444208
2. Hrh2 (Histamine H2 receptor): listed by CellChatDB v2; Histamine signalling; non-protein signaling; PMID 35378699, 10444208
3. Hrh3 (Histamine H3 receptor): listed by CellChatDB v2; Histamine signalling; non-protein signaling; PMID 35378699, 10444208
4. Hrh4 (Histamine H4 receptor): listed by CellChatDB v2; Histamine signalling; non-protein signaling; PMID 35378699, 10444208

Ligand: Hist (made or released through Hdc)